MNXR103417: Raffinose transport via ABC system (import)

Reaction: raffinose (MNXM1108339) [side 1] + H(+) (MNXM1) [side 1] + ADP (MNXM40333) [side 1] + phosphate (MNXM9) [side 1] = raffinose (MNXM1108339) [side 2] + ATP (MNXM3) [side 1] + H2O (WATER) [side 1]
Mass and charge balanced. Transport between compartments.
Compounds:
- raffinose (MNXM1108339; chebi:16634), C18H32O16, charge 0, SMILES OC[C@H]1O[C@H](OC[C@H]2O[C@H](O[C@]3(CO)O[C@H](CO)[C@@H](O)[C@@H]3O)[C@H](O)[C@@H](O)[C@@H]2O)[C@H](O)[C@@H](O)[C@H]1O
- H(+) (MNXM1; mnx:PROTON), H, charge 1, SMILES [H+]
- ADP (MNXM40333; chebi:456216), C10H12N5O10P2, charge -3, SMILES NC1=NC=NC2=C1N=CN2[C@@H]1O[C@H](COP(=O)([O-])OP(=O)([O-])[O-])[C@@H](O)[C@H]1O
- phosphate (MNXM9; chebi:43474), HO4P, charge -2, SMILES [H]OP(=O)([O-])[O-]
- ATP (MNXM3; chebi:30616), C10H12N5O13P3, charge -4, SMILES NC1=NC=NC2=C1N=CN2[C@@H]1O[C@H](COP(=O)([O-])OP(=O)([O-])OP(=O)([O-])[O-])[C@@H](O)[C@H]1O
- H2O (WATER; mnx:WATER), H2O, charge 0, SMILES [H]O[H]
EC numbers: 3.6.3.18 (Transferred entry: 7.5.2.2)

The same reaction in each source database:
- BiGG RAFFabc (Raffinose transport via ABC system (import)): ADP C10H12N5O10P2 [cytosol] + H+ [cytosol] + Phosphate [cytosol] + Raffinose C18H32O16 [cytosol] = ATP C10H12N5O13P3 [cytosol] + H2O H2O [cytosol] + Raffinose C18H32O16 [extracellular]
- MetaCyc TRANS-RXN-1559: raffinose [outside] + ATP [inside] + H2O [inside] => raffinose [inside] + ADP [inside] + phosphate [inside] + H+ [inside]
- ModelSEED rxn18495 (ATP phosphohydrolase (disaccharide-importing); 3.6.3.18-RXN.ce.metaexp.CPD-1099_CPD-1099; oligosaccharide-transporting ATPase): H2O [inside] + ATP [inside] + Melitose [outside] = ADP [inside] + Phosphate [inside] + H+ [inside] + Melitose [inside]
- VMH RAFFabc: Water [cytosol] + ATP [cytosol] + Raffinose [extracellular] => h [cytosol] + ADP [cytosol] + hydrogenphosphate [cytosol] + Raffinose [cytosol]
- VMH RAFFabcpp: Water [cytosol] + ATP [cytosol] + Raffinose [periplasm] => h [cytosol] + ADP [cytosol] + hydrogenphosphate [cytosol] + Raffinose [cytosol]
